Curated chemical-gene interactions, Comparative Toxicogenomics Database
Organism: Rattus norvegicus

Effects on cell and tissue processes:
- the compound inhibits the reaction [INS1 protein inhibits the reaction [Dietary Fats results in decreased glucose homeostasis]], in Hypothalamus (PMID 25849131)
- the compound inhibits the reaction [INS1 protein inhibits the reaction [[Dietary Fats results in decreased glucose homeostasis] which results in increased chemical synthesis of Glucose]], in Hypothalamus (PMID 25849131)
- the compound inhibits the reaction [Resveratrol inhibits the reaction [Dietary Fats results in decreased glucose homeostasis]], in Hypothalamus (PMID 25849131)
- the compound inhibits the reaction [Resveratrol inhibits the reaction [[Dietary Fats results in decreased glucose homeostasis] which results in increased chemical synthesis of Glucose]], in Hypothalamus (PMID 25849131)
- the compound results in decreased regulation of organ growth, in Prostate (PMID 21215763)

Compound: S961 peptide (MeSH C532752)
